Organisms with evidence: Arabidopsis thaliana, Mycobacterium tuberculosis H37Rv
Source: MetaCyc

Steps:
1. a palmitoyl-[acp] + a malonyl-[acp] + H+ => a 3-oxooctadecanoyl-[acp] + CO2 + a soluble [acyl-carrier protein] (EC 2.3.1.41)
   enzyme: 3-ketostearoyl-[acp] synthase [Arabidopsis thaliana], encoded by KASII (At1g74960)
   enzyme: 3-oxo-stearoyl-[acyl-carrier protein] synthase [Mycobacterium tuberculosis], encoded by fas (P95029)
2. a 3-oxooctadecanoyl-[acp] + NADPH + H+ => a (3R)-3-hydroxyoctadecanoyl-[acp] + NADP+ (EC 1.1.1.100)
   enzyme: (R)-3-hydroxystearoyl-[acp] reductase [Mycobacterium tuberculosis], encoded by fas (P95029)
   enzyme: (R)-3-hydroxystearoyl-[acyl-carrier-protein]:NADP+ oxidoreductase [Arabidopsis thaliana], encoded by AT1G24360 (At1g24360); located in chloroplast stroma
3. a (3R)-3-hydroxyoctadecanoyl-[acp] => a (2E)-octadec-2-enoyl-[acp] + H2O (EC 4.2.1.59)
   enzyme: 3-hydroxystearoyl-[acyl-carrier protein] dehydratase [Mycobacterium tuberculosis], encoded by fas (P95029)
4. a (2E)-octadec-2-enoyl-[acp] + NADPH + H+ => a stearoyl-[acp] + NADP+ (EC 1.3.1.104)
   enzyme: enoyl-[acyl-carrier-protein] reductase (NADPH) (enoyl-[acyl-carrier-protein] reductase II (NADPH)), gene not recorded
5. a stearoyl-[acp] + H2O => stearate + a soluble [acyl-carrier protein] + H+ (EC 3.1.2.14)
   enzyme: acyl-[acp] thioesterase (fatty acyl-[acyl-carrier-protein] hydrolase FatB), gene not recorded
6. stearate + coenzyme A + ATP => stearoyl-CoA + AMP + diphosphate (EC 6.2.1.3)
   enzyme: long-chain-fatty-acid-CoA ligase (long-chain acyl-CoA synthetase 9), gene not recorded

Genes (3): KASII, fas, AT1G24360

This is the pathway stearate biosynthesis IV

Identifier: PWY-8280
Synonyms: stearic acid biosynthesis IV
Pathway class: Stearate Biosynthesis
Linked pathways: a palmitoyl-[acp] -> palmitate biosynthesis III; palmitate -> palmitate biosynthesis II (type II fatty acid synthase)
Expected taxonomic range: Bacteria
Key reactions: enoyl-[acyl-carrier-protein] reductase (NADPH) (enoyl-[acyl-carrier-protein] reductase II (NADPH))
